Dynamic and intricate regulatory network determines Pseudomonas aeruginosa virulence
A dynamic and intricate regulatory network determines Pseudomonas aeruginosa virulence. Deepak Balasubramanian, et al. Nucleic Acids Res. 2013 Jan;41(1):1-20. PMC3592444, Figure 1

The P. aeruginosa virulence regulatory network. The pathogenic potential of P. aeruginosa is dictated by multiple virulence systems that are regulated transcriptionally, post-transcriptionally and post-translationally. The central mechanism for P. aeruginosa virulence regulation is QS, which controls expression of many virulence factors in a population density-dependent manner. Key activators of this system are LasR, RhlR, MvfR, VqsR, the cAMP receptor protein Vfr and the stationary phase σ factor RpoS. Las system repressors include RsaL, the H-NS protein MvaT, the σ factor RpoN and the sRNA-binding protein RsmA, whereas others like QscR repress both the Las and Rhl systems. Other regulators such as AmpR affect QS genes by an unknown mechanism. QS plays a role in regulating critical pathogenic mechanisms, including biofilm formation, secretion systems, production of numerous virulence factors, efflux pumps, antibiotic resistance and motility. Acute P. aeruginosa infections can lead to chronic infections in response to largely unidentified signals. A key regulatory pathway that controls this lifestyle switch is the RetS–LadS–GacSA–RsmA pathway. RetS and LadS are hybrid sensor proteins that, in response to external signals, either activate or repress the GacSA TCS. The GacA regulator then activates transcription of two rgRNAs, rgRsmZ and rgRsmY that sequester and inhibit activity of the sRNA-binding protein, RsmA. RsmA is a key activator/repressor that post-transcriptionally regulates numerous acute and chronic infection phenotypes, including multiple QS-regulated virulence factors, biofilm formation, Type 2, Type 3 and Type 6 secretion systems and motility. Another major phenotypic change associated with the switch from acute to chronic phases of infection is the formation of biofilm. This is associated with extensive changes in transcription. Three key TCS involved in activating biofilm formation are BfiSR, MifR and BfmSR. Cyclic-di-GMP is another major player influencing this process, whose levels are controlled by diguanylate cyclases and phosphodiesterases. QS and the cup genes enhance biofilms, whereas regulators like AmpR repress it. An important component of P. aeruginosa biofilms are extracellular polysaccharides, such as alginate, Pel and Psl. Alginate production is under the control of the master regulator ECF AlgT/U, whose activity is regulated transcriptionally by AmpR, post-translationally by MucA and MucB and by regulated intermembrane proteolysis involving MucP, AlgW, ClpXP and others. AlgT/U activates the alginate biosynthetic operon through AlgR, AlgB and AmrZ. In addition, biofilm formation is also affected by iron concentration, a process governed by the master repressor of iron uptake, Fur. Fur controls uptake of iron by regulating the σ factor PvdS, thereby modulating sidephore levels. Fur also modulates transcription of two key regulatory RNAs, asPrrF1 and asPrrF2. These two sRNAs are involved not only in regulating iron-uptake-related genes but also enzymes of the trichloroacetic acid cycle and genes involved in anthranilate synthesis. Anthralinate, a precursor for synthesis of PQS, is a key regulatory molecule of the PQS signalling system in P. aeruginosa, which is involved in expression of QS-regulated virulence factors. Details on the individual interactions and the appropriate references can be found in the text. Some of the interactions labelled as indirect are regulated by unknown mechanisms and warrant further investigation. In the figure, some regulators and phenotypes have been mentioned more than once.

Automatic matches of the figure's words to Homo sapiens gene names (unchecked): SAG, RAD51, MMP23B, ZMYM2, ZSWIM2, RET, DLD, FURIN, LIAS, ARMC9
